MIR324 (Homo sapiens): relations recorded in Comparative Toxicogenomics Database
This database curates links between chemicals and genes. Its gene-to-gene pairs are inferred by rule, often only because both genes are linked to the same chemical, so the cited papers may not show a direct effect.

MIR324 has its expression controlled by TP73 [PMID 21245298].
MIR324 is affected by Lactic Acid [PMID 30851411]; Resveratrol [PMID 21203465, 25605016]; beryllium sulfate [PMID 33197057]; cyclosporin A [PMID 27989131]; formaldehyde [PMID 21147603]; hydrogen peroxide [PMID 26339600]; isoprene [PMID 31765140]; sirolimus; valproic acid [PMID 29154799].